Aldh18a1 (MGI:MGI:1888908)
Organism: Mus musculus
Type: Gene Ontology causal activity model

Annotated activities:
- Aldh18a1 has glutamate 5-kinase activity [direct assay: PMID 10037775]
- Aldh18a1 acts causally upstream of or within amino acid biosynthetic process [author statement supported by traceable reference: PMID 10037775]
Other statements:
- Aldh18a1 (located in mitochondrion (part of brain)) [high throughput direct assay: PMID 14651853]
- Aldh18a1 (located in mitochondrion (part of liver)) [high throughput direct assay: PMID 14651853]
- Aldh18a1 (located in mitochondrion (part of metanephros)) [high throughput direct assay: PMID 14651853]
- Aldh18a1 (located in mitochondrion) [high throughput direct assay: PMID 18614015]